GSNHOH (cpd31409) in ModelSEED biochemistry

formula C10H17N4O7S, charge -1, mass 337.327; SMILES [NH3+][C@@H](CCC(=O)N[C@@H](CSNO)C(=O)NCC(=O)[O-])C(=O)[O-]; InChIKey ZOIIDZWLSVVTGQ-WDSKDSINSA-M

Synonyms: S-(hydroxysulfenamide)glutathione

MetaCyc CPD-19217

Formed in:
- Hydroxylamine => GSH + GSNHOH (rxn43511)
Consumed in:
- NAD + GSNHOH <=> NADH + H+ + GSNO (rxn45723)